csoR regulon
Bacillus subtilis 168, SubtiWiki

transcription repressor

Regulator gene: repressor of copper utilisation proteins-Cu(I)
Function: control of copper homeostasis
Locus: BSU_33520

Repressed targets (15):
Operon yosX-yotB-yotC-yotD-yotE-yotF-yotG-yotH-yotI-yotJ-yotK-yotM-sprB
  - yosX (BSU_19970), unknown
  - yotB (BSU_19940), unknown
  - yotC (BSU_19930), unknown
  - yotD (BSU_19920), unknown
  - yotE (BSU_19910), unknown
  - yotF (BSU_19900), unknown
  - yotG (BSU_19890), unknown
  - yotH (BSU_19880), unknown
  - yotI (BSU_19870), unknown
  - yotJ (BSU_19860), unknown
  - yotK (BSU_19850), unknown
  - yotM (BSU_19830), unknown
  - sprB (BSU_19820), recombination directionality factor for the excision of the SP-beta prophage
Operon copZ-copA
  - copZ (BSU_33510), copper transport protein, metallochaperone
  - copA (BSU_33500), copper transporting ATPase
